Organism: Legionella pneumophila (strain Paris)

Sub-pathway: protein N(6)-(lipoyl)lysine from octanoyl-[acyl-carrier-protein]
Step 1 of 2: Octanoyltransferase, gene lipB (lpp1469), UniProt Q5X551, EC 2.3.1.181
  octanoyl-[ACP] + L-lysyl-[protein] = N(6)-octanoyl-L-lysyl-[protein] + holo-[ACP] + H(+) [RHEA:17665]
  Location: Cytoplasm
  Evidence for the pathway: by sequence model
Step 2 of 2: Lipoyl synthase, gene lipA (lpp0810), UniProt Q5X703, EC 2.8.1.8
  [[Fe-S] cluster scaffold protein carrying a second [4Fe-4S](2+) cluster] + N(6)-octanoyl-L-lysyl-[protein] + 2 oxidized [2Fe-2S]-[ferredoxin] + 2 S-adenosyl-L-methionine + 4 H(+) = [[Fe-S] cluster scaffold protein] + N(6)-[(R)-dihydrolipoyl]-L-lysyl-[protein] + 4 Fe(3+) + 2 hydrogen sulfide + 2 5'-deoxyadenosine + 2 L-methionine + 2 reduced [2Fe-2S]-[ferredoxin] [RHEA:16585]
  Cofactors: [4Fe-4S] cluster
  Location: Cytoplasm
  Function: Catalyzes the radical-mediated insertion of two sulfur atoms into the C-6 and C-8 positions of the octanoyl moiety bound to the lipoyl domains of lipoate-dependent enzymes, thereby converting the octanoylated domains into lipoylated derivatives.
  Evidence for the pathway: by sequence model

Pathway: protein lipoylation via endogenous pathway (protein modification) in Legionella pneumophila (strain Paris).
